Module: Trans-cinnamate degradation, trans-cinnamate => acetyl-CoA
KEGG module M00545
Class: Pathway modules > Xenobiotics biodegradation > Aromatics degradation

[Reaction steps]
1) trans-Cinnamate => cis-3-(3-Carboxyethenyl)-3,5-cyclohexadiene-1,2-diol. trans-Cinnamate + Oxygen + NADH + H+ <=> cis-3-(3-Carboxyethenyl)-3,5-cyclohexadiene-1,2-diol + NAD+ (R06783, EC 1.14.12.19); catalysed by 3-phenylpropionate/trans-cinnamate dioxygenase ferredoxin reductase component (hcaD, K00529), 3-phenylpropionate/trans-cinnamate dioxygenase subunit alpha (hcaE, hcaA1, K05708), 3-phenylpropionate/trans-cinnamate dioxygenase subunit beta (hcaF, hcaA2, K05709), 3-phenylpropionate/trans-cinnamate dioxygenase ferredoxin component (hcaC, K05710). Genes: E. coli hcaD, hcaE, hcaF, hcaC.
2) cis-3-(3-Carboxyethenyl)-3,5-cyclohexadiene-1,2-diol => trans-2,3-Dihydroxycinnamate. cis-3-(3-Carboxyethenyl)-3,5-cyclohexadiene-1,2-diol + NAD+ <=> trans-2,3-Dihydroxycinnamate + NADH + H+ (R06785, EC 1.3.1.87); catalysed by 2,3-dihydroxy-2,3-dihydrophenylpropionate dehydrogenase (hcaB, K05711). Genes: E. coli hcaB.
3) From the substrate of step 1: trans-Cinnamate => trans-3-Hydroxycinnamate. trans-Cinnamate <=> trans-3-Hydroxycinnamate (R06781).
4) trans-3-Hydroxycinnamate => trans-2,3-Dihydroxycinnamate. trans-3-Hydroxycinnamate + Oxygen + NADH + H+ <=> trans-2,3-Dihydroxycinnamate + H2O + NAD+ (R06787, EC 1.14.13.127); catalysed by 3-(3-hydroxy-phenyl)propionate hydroxylase (mhpA, K05712). Genes: E. coli mhpA.
5) trans-2,3-Dihydroxycinnamate => 2-Hydroxy-6-ketononatrienedioate. trans-2,3-Dihydroxycinnamate + Oxygen <=> 2-Hydroxy-6-ketononatrienedioate (R06788, EC 1.13.11.16); catalysed by 2,3-dihydroxyphenylpropionate 1,2-dioxygenase (mhpB, K05713). Genes: E. coli mhpB.
6) 2-Hydroxy-6-ketononatrienedioate => 2-Hydroxy-2,4-pentadienoate. 2-Hydroxy-6-ketononatrienedioate + H2O <=> 2-Hydroxy-2,4-pentadienoate + Fumarate (R06789, EC 3.7.1.14); catalysed by 2-hydroxy-6-oxonona-2,4-dienedioate hydrolase (mhpC, K05714). Genes: E. coli mhpC.
7) 2-Hydroxy-2,4-pentadienoate => 4-Hydroxy-2-oxopentanoate. 2-Hydroxy-2,4-pentadienoate + H2O <=> 4-Hydroxy-2-oxopentanoate (R02601, EC 4.2.1.80); catalysed by 2-keto-4-pentenoate hydratase (mhpD, K02554). Genes: E. coli mhpD.
8) 4-Hydroxy-2-oxopentanoate => Acetaldehyde. Acetaldehyde + Pyruvate <=> 4-Hydroxy-2-oxopentanoate (R00750, EC 4.1.3.39); catalysed by 4-hydroxy 2-oxovalerate aldolase (mhpE, K01666). Genes: E. coli mhpE.
9) Acetaldehyde => Acetyl-CoA. Acetaldehyde + CoA + NAD+ <=> Acetyl-CoA + NADH + H+ (R00228, EC 1.2.1.10); catalysed by acetaldehyde dehydrogenase (mhpF, K04073). Genes: E. coli mhpF.

[Required orthologs, block by block]
1) [[complex of 3-phenylpropionate/trans-cinnamate dioxygenase subunit alpha (hcaE, hcaA1, K05708) + 3-phenylpropionate/trans-cinnamate dioxygenase subunit beta (hcaF, hcaA2, K05709) + 3-phenylpropionate/trans-cinnamate dioxygenase ferredoxin component (hcaC, K05710) + 3-phenylpropionate/trans-cinnamate dioxygenase ferredoxin reductase component (hcaD, K00529)], then 2,3-dihydroxy-2,3-dihydrophenylpropionate dehydrogenase (hcaB, K05711)] or 3-(3-hydroxy-phenyl)propionate hydroxylase (mhpA, K05712)
2) 2,3-dihydroxyphenylpropionate 1,2-dioxygenase (mhpB, K05713)
3) 2-hydroxy-6-oxonona-2,4-dienedioate hydrolase (mhpC, K05714)
4) 2-keto-4-pentenoate hydratase (mhpD, K02554)
5) 4-hydroxy 2-oxovalerate aldolase (mhpE, K01666)
6) acetaldehyde dehydrogenase (mhpF, K04073)

[Logical definition]
(((K05708+K05709+K05710+K00529) K05711),K05712) K05713 K05714 K02554 K01666 K04073

[Organisms with the complete set]
  411 genomes: Bacteria 411
  Including Escherichia coli K-12 MG1655

[Pathways]
  Phenylalanine metabolism (map00360)
  Metabolic pathways (map01100)
  Microbial metabolism in diverse environments (map01120)
  Degradation of aromatic compounds (map01220)

[Reaction modules]
  RM004  Dihydroxylation of aromatic ring, type 1 (dioxygenase and dehydrogenase reactions)
  RM006  Dihydroxylation of aromatic ring, type 2 (two monooxygenase reactions)
  RM010  Dihydroxylation and meta-cleavage of aromatic ring, type 1
  RM009  Meta-cleavage of dihydroxylated aromatic ring
